Network: Gluconeogenesis
KEGG network element N01605, Homo sapiens
Type: Reference

## Definition
Pyruvate -- PC -> OA -- MDH1/2 >> PCK1/2 -> PEP

## Steps
1. Pyruvate is converted or moved to OA (Oxaloacetate) by PC.
2. OA is converted or moved to PEP (Phosphoenolpyruvate) by MDH1/2 (MDH1, MDH2), then PCK1/2 (PCK1, PCK2).

## Metabolites
* Pyruvate (C00022)
* Oxaloacetate (C00036)
* Phosphoenolpyruvate (C00074)

## Genes
* PC; pyruvate carboxylase (GeneID 5091)
* MDH1; malate dehydrogenase 1 (GeneID 4190)
* MDH2; malate dehydrogenase 2 (GeneID 4191)
* PCK1; phosphoenolpyruvate carboxykinase 1 (GeneID 5105)
* PCK2; phosphoenolpyruvate carboxykinase 2, mitochondrial (GeneID 5106)

## Network maps
* Citrate cycle and pyruvate metabolism (nt06031)

## Pathways
* Pyruvate metabolism (hsa00620)
